PathWhiz transport with no transporter recorded (Rattus norvegicus)

PS(22:0/22:5(7Z,10Z,13Z,16Z,19Z)): Endoplasmic Reticulum Membrane => Mitochondrial Inner Membrane
PE(22:0/22:5(7Z,10Z,13Z,16Z,19Z)): Endoplasmic Reticulum Membrane <=> Mitochondrial Inner Membrane
PS(22:0/22:6(4Z,7Z,10Z,13Z,16Z,19Z)): Endoplasmic Reticulum Membrane => Mitochondrial Inner Membrane
PE(22:0/22:6(4Z,7Z,10Z,13Z,16Z,19Z)): Endoplasmic Reticulum Membrane <=> Mitochondrial Inner Membrane
PS(22:0/24:0): Endoplasmic Reticulum Membrane => Mitochondrial Inner Membrane
PE(22:0/24:0): Endoplasmic Reticulum Membrane <=> Mitochondrial Inner Membrane
PS(22:0/24:1(15Z)): Endoplasmic Reticulum Membrane => Mitochondrial Inner Membrane
PE(22:0/24:1(15Z)): Endoplasmic Reticulum Membrane <=> Mitochondrial Inner Membrane
PS(22:1(13Z)/22:1(13Z)): Endoplasmic Reticulum Membrane => Mitochondrial Inner Membrane
PE(22:1(13Z)/22:1(13Z)): Endoplasmic Reticulum Membrane <=> Mitochondrial Inner Membrane
PS(22:1(13Z)/22:2(13Z,16Z)): Endoplasmic Reticulum Membrane => Mitochondrial Inner Membrane
PE(22:1(13Z)/22:2(13Z,16Z)): Endoplasmic Reticulum Membrane <=> Mitochondrial Inner Membrane
PS(22:1(13Z)/22:4(7Z,10Z,13Z,16Z)): Endoplasmic Reticulum Membrane => Mitochondrial Inner Membrane
PE(22:1(13Z)/22:4(7Z,10Z,13Z,16Z)): Endoplasmic Reticulum Membrane <=> Mitochondrial Inner Membrane
PS(22:1(13Z)/22:5(4Z,7Z,10Z,13Z,16Z)): Endoplasmic Reticulum Membrane => Mitochondrial Inner Membrane
PE(22:1(13Z)/22:5(4Z,7Z,10Z,13Z,16Z)): Endoplasmic Reticulum Membrane <=> Mitochondrial Inner Membrane
PS(22:1(13Z)/22:5(7Z,10Z,13Z,16Z,19Z)): Endoplasmic Reticulum Membrane => Mitochondrial Inner Membrane
PE(22:1(13Z)/22:5(7Z,10Z,13Z,16Z,19Z)): Endoplasmic Reticulum Membrane <=> Mitochondrial Inner Membrane
PS(22:1(13Z)/22:6(4Z,7Z,10Z,13Z,16Z,19Z)): Endoplasmic Reticulum Membrane => Mitochondrial Inner Membrane
PE(22:1(13Z)/22:6(4Z,7Z,10Z,13Z,16Z,19Z)): Endoplasmic Reticulum Membrane <=> Mitochondrial Inner Membrane
PS(22:1(13Z)/24:0): Endoplasmic Reticulum Membrane => Mitochondrial Inner Membrane
PE(22:1(13Z)/24:0): Endoplasmic Reticulum Membrane <=> Mitochondrial Inner Membrane
PS(22:1(13Z)/24:1(15Z)): Endoplasmic Reticulum Membrane => Mitochondrial Inner Membrane
PE(22:1(13Z)/24:1(15Z)): Endoplasmic Reticulum Membrane <=> Mitochondrial Inner Membrane
PS(22:2(13Z,16Z)/22:2(13Z,16Z)): Endoplasmic Reticulum Membrane => Mitochondrial Inner Membrane
PE(22:2(13Z,16Z)/22:2(13Z,16Z)): Endoplasmic Reticulum Membrane <=> Mitochondrial Inner Membrane
PS(22:2(13Z,16Z)/22:4(7Z,10Z,13Z,16Z)): Endoplasmic Reticulum Membrane => Mitochondrial Inner Membrane
PE(22:2(13Z,16Z)/22:4(7Z,10Z,13Z,16Z)): Endoplasmic Reticulum Membrane <=> Mitochondrial Inner Membrane
PS(22:2(13Z,16Z)/22:5(4Z,7Z,10Z,13Z,16Z)): Endoplasmic Reticulum Membrane => Mitochondrial Inner Membrane
PE(22:2(13Z,16Z)/22:5(4Z,7Z,10Z,13Z,16Z)): Endoplasmic Reticulum Membrane <=> Mitochondrial Inner Membrane
PS(22:2(13Z,16Z)/22:5(7Z,10Z,13Z,16Z,19Z)): Endoplasmic Reticulum Membrane => Mitochondrial Inner Membrane
PE(22:2(13Z,16Z)/22:5(7Z,10Z,13Z,16Z,19Z)): Endoplasmic Reticulum Membrane <=> Mitochondrial Inner Membrane
PS(22:2(13Z,16Z)/22:6(4Z,7Z,10Z,13Z,16Z,19Z)): Endoplasmic Reticulum Membrane => Mitochondrial Inner Membrane
PE(22:2(13Z,16Z)/22:6(4Z,7Z,10Z,13Z,16Z,19Z)): Endoplasmic Reticulum Membrane <=> Mitochondrial Inner Membrane
PS(22:2(13Z,16Z)/24:0): Endoplasmic Reticulum Membrane => Mitochondrial Inner Membrane
PE(22:2(13Z,16Z)/24:0): Endoplasmic Reticulum Membrane <=> Mitochondrial Inner Membrane
PS(22:2(13Z,16Z)/24:1(15Z)): Endoplasmic Reticulum Membrane => Mitochondrial Inner Membrane
PE(22:2(13Z,16Z)/24:1(15Z)): Endoplasmic Reticulum Membrane <=> Mitochondrial Inner Membrane
PS(22:4(7Z,10Z,13Z,16Z)/22:4(7Z,10Z,13Z,16Z)): Endoplasmic Reticulum Membrane => Mitochondrial Inner Membrane
PE(22:4(7Z,10Z,13Z,16Z)/22:4(7Z,10Z,13Z,16Z)): Endoplasmic Reticulum Membrane <=> Mitochondrial Inner Membrane
PS(22:4(7Z,10Z,13Z,16Z)/22:5(4Z,7Z,10Z,13Z,16Z)): Endoplasmic Reticulum Membrane => Mitochondrial Inner Membrane
PE(22:4(7Z,10Z,13Z,16Z)/22:5(4Z,7Z,10Z,13Z,16Z)): Endoplasmic Reticulum Membrane <=> Mitochondrial Inner Membrane
PS(22:4(7Z,10Z,13Z,16Z)/22:5(7Z,10Z,13Z,16Z,19Z)): Endoplasmic Reticulum Membrane => Mitochondrial Inner Membrane
PE(22:4(7Z,10Z,13Z,16Z)/22:5(7Z,10Z,13Z,16Z,19Z)): Endoplasmic Reticulum Membrane <=> Mitochondrial Inner Membrane
PS(22:4(7Z,10Z,13Z,16Z)/22:6(4Z,7Z,10Z,13Z,16Z,19Z)): Endoplasmic Reticulum Membrane => Mitochondrial Inner Membrane
PE(22:4(7Z,10Z,13Z,16Z)/22:6(4Z,7Z,10Z,13Z,16Z,19Z)): Endoplasmic Reticulum Membrane <=> Mitochondrial Inner Membrane
PS(22:4(7Z,10Z,13Z,16Z)/24:0): Endoplasmic Reticulum Membrane => Mitochondrial Inner Membrane
PE(22:4(7Z,10Z,13Z,16Z)/24:0): Endoplasmic Reticulum Membrane <=> Mitochondrial Inner Membrane
PS(22:4(7Z,10Z,13Z,16Z)/24:1(15Z)): Endoplasmic Reticulum Membrane => Mitochondrial Inner Membrane
PE(22:4(7Z,10Z,13Z,16Z)/24:1(15Z)): Endoplasmic Reticulum Membrane <=> Mitochondrial Inner Membrane
PS(22:5(4Z,7Z,10Z,13Z,16Z)/22:5(4Z,7Z,10Z,13Z,16Z)): Endoplasmic Reticulum Membrane => Mitochondrial Inner Membrane
PE(22:5(4Z,7Z,10Z,13Z,16Z)/22:5(4Z,7Z,10Z,13Z,16Z)): Endoplasmic Reticulum Membrane <=> Mitochondrial Inner Membrane
PS(22:5(4Z,7Z,10Z,13Z,16Z)/22:5(7Z,10Z,13Z,16Z,19Z)): Endoplasmic Reticulum Membrane => Mitochondrial Inner Membrane
PE(22:5(4Z,7Z,10Z,13Z,16Z)/22:5(7Z,10Z,13Z,16Z,19Z)): Endoplasmic Reticulum Membrane <=> Mitochondrial Inner Membrane
PS(22:5(4Z,7Z,10Z,13Z,16Z)/22:6(4Z,7Z,10Z,13Z,16Z,19Z)): Endoplasmic Reticulum Membrane => Mitochondrial Inner Membrane
PE(22:5(4Z,7Z,10Z,13Z,16Z)/22:6(4Z,7Z,10Z,13Z,16Z,19Z)): Endoplasmic Reticulum Membrane <=> Mitochondrial Inner Membrane
PS(22:5(4Z,7Z,10Z,13Z,16Z)/24:0): Endoplasmic Reticulum Membrane => Mitochondrial Inner Membrane
PE(22:5(4Z,7Z,10Z,13Z,16Z)/24:0): Endoplasmic Reticulum Membrane <=> Mitochondrial Inner Membrane
PS(22:5(4Z,7Z,10Z,13Z,16Z)/24:1(15Z)): Endoplasmic Reticulum Membrane => Mitochondrial Inner Membrane
PE(22:5(4Z,7Z,10Z,13Z,16Z)/24:1(15Z)): Endoplasmic Reticulum Membrane <=> Mitochondrial Inner Membrane
PS(22:5(7Z,10Z,13Z,16Z,19Z)/22:5(7Z,10Z,13Z,16Z,19Z)): Endoplasmic Reticulum Membrane => Mitochondrial Inner Membrane
PE(22:5(7Z,10Z,13Z,16Z,19Z)/22:5(7Z,10Z,13Z,16Z,19Z)): Endoplasmic Reticulum Membrane <=> Mitochondrial Inner Membrane
PS(22:5(7Z,10Z,13Z,16Z,19Z)/22:6(4Z,7Z,10Z,13Z,16Z,19Z)): Endoplasmic Reticulum Membrane => Mitochondrial Inner Membrane
PE(22:5(7Z,10Z,13Z,16Z,19Z)/22:6(4Z,7Z,10Z,13Z,16Z,19Z)): Endoplasmic Reticulum Membrane <=> Mitochondrial Inner Membrane
PS(22:5(7Z,10Z,13Z,16Z,19Z)/24:0): Endoplasmic Reticulum Membrane => Mitochondrial Inner Membrane
PE(22:5(7Z,10Z,13Z,16Z,19Z)/24:0): Endoplasmic Reticulum Membrane <=> Mitochondrial Inner Membrane
PS(22:5(7Z,10Z,13Z,16Z,19Z)/24:1(15Z)): Endoplasmic Reticulum Membrane => Mitochondrial Inner Membrane
PE(22:5(7Z,10Z,13Z,16Z,19Z)/24:1(15Z)): Endoplasmic Reticulum Membrane <=> Mitochondrial Inner Membrane
PS(22:6(4Z,7Z,10Z,13Z,16Z,19Z)/22:6(4Z,7Z,10Z,13Z,16Z,19Z)): Endoplasmic Reticulum Membrane => Mitochondrial Inner Membrane
PE(22:6(4Z,7Z,10Z,13Z,16Z,19Z)/22:6(4Z,7Z,10Z,13Z,16Z,19Z)): Endoplasmic Reticulum Membrane <=> Mitochondrial Inner Membrane
PS(22:6(4Z,7Z,10Z,13Z,16Z,19Z)/24:0): Endoplasmic Reticulum Membrane => Mitochondrial Inner Membrane
PE(22:6(4Z,7Z,10Z,13Z,16Z,19Z)/24:0): Endoplasmic Reticulum Membrane <=> Mitochondrial Inner Membrane
PS(22:6(4Z,7Z,10Z,13Z,16Z,19Z)/24:1(15Z)): Endoplasmic Reticulum Membrane => Mitochondrial Inner Membrane
PE(22:6(4Z,7Z,10Z,13Z,16Z,19Z)/24:1(15Z)): Endoplasmic Reticulum Membrane <=> Mitochondrial Inner Membrane
PS(24:0/24:0): Endoplasmic Reticulum Membrane => Mitochondrial Inner Membrane
PE(24:0/24:0): Endoplasmic Reticulum Membrane <=> Mitochondrial Inner Membrane
PS(24:0/24:1(15Z)): Endoplasmic Reticulum Membrane => Mitochondrial Inner Membrane
PE(24:0/24:1(15Z)): Endoplasmic Reticulum Membrane <=> Mitochondrial Inner Membrane
PS(24:1(15Z)/24:1(15Z)): Endoplasmic Reticulum Membrane => Mitochondrial Inner Membrane
PE(24:1(15Z)/24:1(15Z)): Endoplasmic Reticulum Membrane <=> Mitochondrial Inner Membrane
LysoPA(14:0/0:0): Mitochondrial Outer Membrane => Endoplasmic Reticulum Membrane
LysoPA(14:1(9Z)/0:0): Mitochondrial Outer Membrane => Endoplasmic Reticulum Membrane
LysoPA(15:0/0:0): Mitochondrial Outer Membrane => Endoplasmic Reticulum Membrane
LysoPA(16:1(9Z)/0:0): Mitochondrial Outer Membrane => Endoplasmic Reticulum Membrane
LysoPA(18:0/0:0): Mitochondrial Outer Membrane => Endoplasmic Reticulum Membrane
LysoPA(18:1(11Z)/0:0): Mitochondrial Outer Membrane => Endoplasmic Reticulum Membrane
LysoPA(18:1(9Z)/0:0): Mitochondrial Outer Membrane => Endoplasmic Reticulum Membrane
LysoPA(18:2(9Z,12Z)/0:0): Mitochondrial Outer Membrane => Endoplasmic Reticulum Membrane
LysoPA(18:3(6Z,9Z,12Z)/0:0): Mitochondrial Outer Membrane => Endoplasmic Reticulum Membrane